MNXR192083: 3-aci-nitropropanoate:oxygen oxidoreductase

Reaction: nitrite + 3-oxopropanoate + H(+) + H2O2 = propionate 3-nitronate + O2 + H2O
Mass and charge balanced.
Compounds:
- nitrite (MNXM107; chebi:16301), NO2, charge -1, SMILES O=N[O-]
- 3-oxopropanoate (MNXM1368841; chebi:33190), C3H3O3, charge -1, SMILES O=CCC(=O)[O-]
- H(+) (MNXM1; mnx:PROTON), H, charge 1, SMILES [H+]
- H2O2 (MNXM732620; chebi:16240), H2O2, charge 0, SMILES [H]OO[H]
- propionate 3-nitronate (MNXM1108028; chebi:136067), C3H4NO4, charge -1, SMILES O=C([O-])CC=[N+]([O-])O
- O2 (MNXM735438; chebi:15379), O2, charge 0, SMILES O=O
- H2O (WATER; mnx:WATER), H2O, charge 0, SMILES [H]O[H]
EC numbers: 1.7.3.5 (3-aci-nitropropanoate oxidase)

The same reaction in each source database:
- KEGG R01609 (3-aci-nitropropanoate:oxygen oxidoreductase): 3-Oxopropanoate + Nitrite + Hydrogen peroxide <=> 3-aci-Nitropropanoate + Oxygen + H2O
- MetaCyc 3-ACI-NITROPROPANOATE-OXIDASE-RXN: 3-aci-nitropropanoate + dioxygen + H2O => 3-oxopropanoate + nitrite + hydrogen peroxide + H+
- Rhea 22372: propionate 3-nitronate + O2 + H2O = 3-oxopropanoate + nitrite + H2O2 + H(+)
